One subsystem of Published model iCR744, a genome-scale metabolic model of an organism that the file does not name: 1 reaction and 1 gene.
The model file names no subsystems; reactions are grouped by the subsystem or pathway that their identifiers have in BiGG, VMH, KEGG or MetaCyc, so a group may be only a fragment of its pathway.

- h2o + uacgam <=> acmana + h + udp in the cytoplasm. UDP-N-acetyl-D-glucosamine 2-epimerase (Hydrolysis) (EC 3.2.1.183, 5.1.3.14, 5.1.3.7), encoded by Rfer_0663.

Subsystem: Aminosugar metabolism